EC 1.1.1.333: decaprenylphospho-beta-D-erythro-pentofuranosid-2-ulose 2-reductase (BRENDA)
Reaction: trans,octacis-decaprenylphospho-beta-D-arabinofuranose + NAD+ = trans,octacis-decaprenylphospho-beta-D-erythro-pentofuranosid-2-ulose + NADH + H+
Class: Oxidoreductases > Acting on the CH-OH group of donors > With NAD+ or NADP+ as acceptor
Synonyms: decaprenylphospho-beta-D-ribofuranose 2'-epimerase, DprE2, MSMEG_6385, Rv3791
MetaCyc pathways: mycolyl-arabinogalactan-peptidoglycan complex biosynthesis

Protein:
- dprE2 (A0R610); Mycolicibacterium smegmatis [Trefzer 2012]
- dprE2 (P9WGS9); Mycobacterium tuberculosis, Mycobacterium tuberculosis H37Rv [Christophe 2009]
- dprE2 (P9WGS9) (Dpre2); Mycobacterium tuberculosis, Mycobacterium tuberculosis H37Rv [Mikusova 2005]

Substrates and products:
- decaprenylphospho-beta-D-ribofuranose 2-oxidase DprE1 and decaprenylphospho-beta-D-erythro-pentofuranosid-2-ulose 2-reductase DprE2 together catalyze the epimerization of decaprenylphosphoryl-beta-D-ribofuranose to decaprenylphosphoryl-beta-D-arabinofuranose. Neither protein individually is sufficient to support the activity; Mycobacterium tuberculosis, Mycobacterium tuberculosis H37Rv [Mikusova 2005]
- decaprenylphosphoryl-beta-D-ribofuranose 2'-epimerase is constituted of decaprenylphospho-beta-D-ribofuranose 2-oxidase DprE1 and decaprenylphospho-beta-D-erythro-pentofuranosid-2-ulose 2-reductase DprE2 that together catalyze the epimerization of decaprenylphosphoryl-beta-D-ribofuranose to decaprenylphosphoryl-beta-D-arabinofuranose; Mycolicibacterium smegmatis [Trefzer 2012]
- trans,octacis-decaprenylphospho-beta-D-erythro-pentafuranosid-2-ulose + NADH -> trans,octacis-decaprenylphospho-beta-D-arabinofuranose + NAD+ (reaction catalyzed by decaprenylphospho-beta-D-erythro-pentofuranosid-2-ulose 2-reductase DprE2); Mycolicibacterium smegmatis [Trefzer 2012]

Cofactors:
- NADH; Mycolicibacterium smegmatis [Trefzer 2012]

Inhibitors (-):
- N-(2-(4-methoxyphenoxy)ethyl)-3,5-dinitrobenzamide (more than a ten-fold decrease in the number of colony-forming units is observed with both human and mouse primary cells at a N-(2-(4-methoxyphenoxy)ethyl)-3,5-dinitrobenzamide concentrations above 5 microM, compound is also highly active against multidrug-resistant and extensively drug-resistant clinical isolates. N-(2-(4-methoxyphenoxy)ethyl)-3,5-dinitrobenzamide shows a clear-cut effect on the synthesis of the arabinan domains of arabinogalactan and lipoarabinomannan, and inhibition of decaprenyl-phospho-arabinose formation in the treated extracts concurrent with the accumulation of decaprenylphospho-ribose. Target of the inhibitors is probably the heteromeric decaprenylphospho-ribose 29 epimerase encoded by the dprE1/dprE2 genes); Mycobacterium tuberculosis [Christophe 2009]
- N-(2-(benzyloxy)ethyl)-3,5-dinitrobenzamide (more than a ten-fold decrease in the number of colony-forming units is observed with both human and mouse primary cells at a N-(2-(benzyloxy)ethyl)-3,5-dinitrobenzamide concentrations above 5 microM, compound is also highly active against multidrug-resistant and extensively drug-resistant clinical isolates. N-(2-(benzyloxy)ethyl)-3,5-dinitrobenzamide shows a clear-cut effect on the synthesis of the arabinan domains of arabinogalactan and lipoarabinomannan, and inhibition of decaprenyl-phospho-arabinose formation in the treated extracts concurrent with the accumulation of decaprenylphospho-ribose. Target of the inhibitors is probably the heteromeric decaprenylphospho-ribose 29 epimerase encoded by the dprE1/dprE2 genes); Mycobacterium tuberculosis [Christophe 2009]

Function:
- physiological function (decaprenylphosphoryl-D-arabinofuranose is synthesized by the following sequence of events: 5-phosphoribose 1-diphosphate is transferred to a decaprenyl-phosphate molecule to form decaprenylphosphoryl-beta-D-5-phosphoribose. Decaprenylphosphoryl-beta-D-5-phosphoribose is dephosphorylated to form decaprenylphosphoryl-beta-D-ribose. The hydroxyl group at the 2 position of the ribose is oxidized and is likely to form decaprenylphosphoryl-2-keto-beta-D-erythro-pentofuranose. Decaprenylphosphoryl-2-keto-beta-D-erythro-pentofuranose is reduced to form decaprenylphosphoryl-beta-D-arabinofuranose. Thus, the epimerization of the ribosyl to an arabinosyl residue occurs at the lipid-linked level); Mycobacterium tuberculosis [Mikusova 2005]
- physiological function (decaprenylphosphoryl-beta-D-ribofuranose 2'-epimerase is constituted of DprE1 and DprE2 that together catalyze the epimerization of decaprenylphosphoryl-beta-D-ribofuranose to decaprenylphosphoryl-beta-D-arabinofuranose); Mycolicibacterium smegmatis [Trefzer 2012]

Cloning:
- expression in Escherichia coli; Mycolicibacterium smegmatis [Trefzer 2012]

Application:
- analysis (developed of an assay method based on the visualization of mycobacterium replication within host cells and application for the search of compounds that are able to chase the pathogen from its hideout); Mycobacterium tuberculosis [Christophe 2009]

Names used:
- DprE2; Mycolicibacterium smegmatis [Trefzer 2012]
- MSMEG_6385; Mycolicibacterium smegmatis [Trefzer 2012]
- Rv3791; Mycobacterium tuberculosis [Mikusova 2005]

References:
[Trefzer 2012] Trefzer, C.; Skovierova, H.; Buroni, S.; Bobovska, A.; Nenci, S.; Molteni, E.; Pojer, F.; Pasca, M.; Makarov, V.; Cole, S.; Riccardi, G.; Mikusova, K.; Johnsson, K. Benzothiazinones are suicide inhibitors of mycobacterial decaprenylphosphoryl-beta-D-ribofuranose 2'-oxidase DprE1 (2012), J. Am. Chem. Soc., 134, 912-915.
[Mikusova 2005] Mikusova, K.; Huang, H.; Yagi, T.; Holsters, M.; Vereecke, D.; DHaeze, W.; Scherman, M.S.; Brennan, P.J.; McNeil, M.R.; Crick, D.C. Decaprenylphosphoryl arabinofuranose, the donor of the D-arabinofuranosyl residues of mycobacterial arabinan, is formed via a two-step epimerization of decaprenylphosphoryl ribose (2005), J. Bacteriol., 187, 8020-8025.
[Christophe 2009] Christophe, T.; Jackson, M.; Hee, K.; Fenistein, D.; Contreras-Dominguez, M.; Kim, J.; Genovesio, A.; Carralot, J.; Ewann, F.; Kim, E.; Lee, S.; Kang, S.; Seo, M.; Eun, J.; Skovierova, H.; Pham, H.; Riccardi, G.; Youn, N.; Marsollier, L.; Kempf, M.; Jol High content screening identifies decaprenyl-phosphoribose 2' epimerase as a target for intracellular antimycobacterial inhibitors. (2009), PLoS Pathog., 5, e1000645.